Organism: Francisella tularensis subsp. novicida (strain ATCC 15482 / CCUG 33449 / U112)

Sub-pathway: (R)-lactate from methylglyoxal
Step 2 of 2: Hydroxyacylglutathione hydrolase, gene gloB (FTN_1370), UniProt A0Q7M7, EC 3.1.2.6
  an S-(2-hydroxyacyl)glutathione + H2O = a 2-hydroxy carboxylate + glutathione + H(+) [RHEA:21864]
  Cofactors: Zn(2+)
  Function: Thiolesterase that catalyzes the hydrolysis of S-D-lactoyl-glutathione to form glutathione and D-lactic acid.
  Evidence for the pathway: by sequence model

Pathway: methylglyoxal degradation (secondary metabolite metabolism) in Francisella tularensis subsp. novicida (strain ATCC 15482 / CCUG 33449 / U112).
